Equation: rhazimol + NADP(+) = rhazimal + NADPH + 2 H(+)
Left side:
- rhazimol [rhazimol(1+)]: CHEBI:230474; formula C21H25N2O3, charge 1; SMILES C/C=C1/C[NH+]2CC[C@]34C(=Nc5ccccc53)[C@@H]2C[C@@H]1[C@@]4(CO)C(=O)OC
- NADP(+) [NADP(3−)]: CHEBI:58349; formula C21H25N7O17P3, charge -3; SMILES NC(=O)c1ccc[n+]([C@@H]2O[C@H](COP(=O)([O-])OP(=O)([O-])OC[C@H]3O[C@@H](n4cnc5c(N)ncnc54)[C@H](OP(=O)([O-])[O-])[C@@H]3O)[C@@H](O)[C@H]2O)c1
Right side:
- rhazimal: CHEBI:230473; formula C21H22N2O3, charge 0; SMILES C/C=C1/CN2CC[C@]34C(=Nc5ccccc53)[C@@H]2C[C@@H]1[C@@]4(C=O)C(=O)OC
- NADPH [NADPH(4−)]: CHEBI:57783; formula C21H26N7O17P3, charge -4; SMILES NC(=O)C1=CN([C@@H]2O[C@H](COP(=O)([O-])OP(=O)([O-])OC[C@H]3O[C@@H](n4cnc5c(N)ncnc54)[C@H](OP(=O)([O-])[O-])[C@@H]3O)[C@@H](O)[C@H]2O)C=CC1
- 2 x H(+) [hydron]: CHEBI:15378; formula H, charge 1; SMILES [H+]
Reaction SMILES (left to right): [H][C@@]12C[C@@]3([H])/C(=C\C)C[NH+]1CC[C@]1(C4=CC=CC=C4/N=C/21)[C@]3(CO)C(=O)OC.NC(=O)C1=CC=C[N+]([C@@H]2O[C@H](COP(=O)([O-])OP(=O)([O-])OC[C@H]3O[C@@H](N4C=NC5=C4N=CN=C5N)[C@H](OP(=O)([O-])[O-])[C@@H]3O)[C@@H](O)[C@H]2O)=C1>>[H][C@@]12C[C@@]3([H])/C(=C\C)CN1CC[C@]1(C4=CC=CC=C4/N=C/21)[C@]3(C=O)C(=O)OC.NC(=O)C1=CN([C@@H]2O[C@H](COP(=O)([O-])OP(=O)([O-])OC[C@H]3O[C@@H](N4C=NC5=C4N=CN=C5N)[C@H](OP(=O)([O-])[O-])[C@@H]3O)[C@@H](O)[C@H]2O)C=CC1.[H+].[H+]
Status: approved, chemically balanced.

Enzymes curated in Swiss-Prot (2 proteins, 1 organisms):
- Alstonia scholaris (Dogbane) (Echites scholaris): RHR1 (A0A9E7S518; physiological direction right-to-left; experimental; PMID:36349266); RHR2 (A0A9E7S5B9; physiological direction right-to-left; experimental; PMID:36349266)

Literature: PMID:36349266

Enzyme classification: EC 1.1.1.440, rhazimal reductase
Cross-references: MetaCyc RXN-24455; KEGG R13377
Rhea entry RHEA:79615.
